# TyrR regulon

Organism: Edwardsiella tarda EIB202
Source: RegPrecise 3
Regulator type: Transcription factor
Regulation mode: activator (repressor)
Size: 5 genes in 4 operons
Method: comparative genomics reconstruction; positions are relative to the first gene's start codon

Regulated operons:
- aroF-tyrA. Sites: GTGTAAAGATGAATGTACGA at -129 (score 4.6); ATGTACGATATTGTTTACAT at -117 (score 4.6); ATGGATTGAAAAGTTTACTG at -95 (score 4). Genes: aroF (ETAE_2837): 2-keto-3-deoxy-D-arabino-heptulosonate-7-phosphate synthase (EC 2.5.1.54); tyrA (ETAE_2836): Chorismate mutase I (EC 5.4.99.5) / Cyclohexadienyl dehydrogenase (EC 1.3.1.12)(EC 1.3.1.43).
- tyrP. Site: GTGTAAATGAATAATTACAT at -106 (score 5.1). Genes: tyrP (ETAE_2350): Tyrosine-specific transport protein.
- COG2814. Site: TTATATTTCTATTTTTGCAA at -66 (score 3.7). Genes: COG2814 (ETAE_0574): Predicted tyrosine transporter, COG2814 family.
- aroP. Site: ATGTAAAAATAAAATTACGA at -91 (score 5.4). Genes: aroP (ETAE_0657): Aromatic amino acid transport protein AroP.

Biological process: Aromatic amino acid metabolism
Effector: Tyrosine; Phenylalanine
Regulator family: TyrR
Regulator locus tag: ETAE_1860
Regulog: TyrR - Enterobacteriales
